Reaction: glycerol:NADP+ oxidoreductase
KEGG reaction R01041

[Equation]
Glycerol + NADP+ <=> D-Glyceraldehyde + NADPH + H+

[Compounds]
* NADPH (C00005, C21H30N7O17P3)
* NADP+ (C00006, C21H29N7O17P3)
* H+ (C00080, H)
* Glycerol (C00116, C3H8O3)
* D-Glyceraldehyde (C00577, C3H6O3)

[Substrate-product pairs]
* NADPH / NADP+ (RC00001)
* Glycerol / D-Glyceraldehyde (RC00099)

[Pathways]
* Glycerolipid metabolism (map00561)

[Enzymes]
* alcohol dehydrogenase (NADP+) (EC 1.1.1.2)
* aldose reductase (EC 1.1.1.21)
* D/L-glyceraldehyde reductase (EC 1.1.1.372)
* glycerol dehydrogenase (NADP+) (EC 1.1.1.72)

[Orthologs]
* alcohol dehydrogenase (NADP+) (AKR1A1, adh, K00002): human AKR1A1; budding yeast ADH7, ADH6; Arabidopsis AKR4C10, AT5G01670
* aldehyde reductase (AKR1B, K00011): human AKR1B1, AKR1B15, AKR1B10
* alcohol dehydrogenase (NADP+) (yahK, K13979): E. coli yahK

[Comment]
* NAD+ (see R01036)

[Cross-references]
* RHEA: 23595
